Complex: Caspase-8 complex
Organism: Homo sapiens
Complex Portal accession: CPX-975
Also called: Initiator Caspase-8; Active Caspase-8; Active Caspase 8; Initiator Caspase 8
Assembly: Heterotetramer

Cysteine protease that specifically cleaves substrates with an aspartic acid residue at the P(1) position and has an optimal recognition motif that incorporates four amino acid residues N-terminal to the cleavage site. Caspase-8 is an initiator enzyme in death receptors induced pathways of which the downstream executioner Caspase-3 (CPX-970) is a physiological target. It is activated via proteolytic cleavage by the DISC complex. Once activated, Caspase-8 cleaves and activates Caspase-3, Caspase-4 (P49662), Caspase-6 (CPX-971), Caspase-7 (CPX-2862), Caspase-9 (CPX-991 and CPX-3762) and Caspase-10 (Q92851). Deficiency leads to autoimmune lymphoproliferative syndrome (ALPS).

Properties: Caspase-8 p18 and p10 subunits are folded into a compact cylinder of ~28 x 37 x 48 A. The protein has an alpha/beta folding motif with a central six-stranded beta-sheet with five parallel strands and one antiparallel strand. In the heterotetramer, the first segment of the p10 subunit and the last segment of the p18 subunit extend from the compact structure in an antiparallel fashion and interact with the other heterodimer. The approximate area of the solvent accessible interface between the two dimers is 2100 A^2.

Gene Ontology: extrinsic apoptotic signaling pathway via death domain receptors (GO:0008625); caspase complex (GO:0008303); cysteine-type endopeptidase activity (GO:0004197); proteolysis (GO:0006508); death effector domain binding (GO:0035877); cytoplasm (GO:0005737)

Components:
1. CASP8 processed chain (Caspase-8, UniProt Q14790-PRO_0000004629), 2 copies
2. CASP8 processed chain (Caspase-8, UniProt Q14790-PRO_0000004631), 2 copies

Disease: Autoimmune lymphoproliferative syndrome with recurrent viral infections (Caspase-8 deficiency syndrom) [Orphanet:275517]: Disorder resembling autoimmune lymphoproliferative syndrome (ALPS). It is characterized by lymphadenopathy, splenomegaly, and defective CD95-induced apoptosis of peripheral blood lymphocytes (PBLs). It leads to defects in activation of T-lymphocytes, B-lymphocytes, and natural killer cells leading to immunodeficiency characterized by recurrent sinopulmonary and herpes simplex virus infections and poor responses to immunization.
EC: 3.4.22.61
Reactome: R-HSA-2562550
PDB structures: 1f9e, 1qdu, 1qtn, 2c2z, 3kjn, 3kjq
Evidence: physical interaction evidence used in manual assertion (ECO:0000353); intact:EBI-21136266